Olfr160 (MGI:MGI:1931271)
GO-CAM causal activity model. Organism: Mus musculus.

Annotated activities:
- Or8a1b acts causally upstream of or within axon guidance [genetic interaction: PMID 21646512]
- Or8a1b acts causally upstream of or within G protein-coupled receptor signaling pathway [sequence alignment: PMID 14611657]
- Or8a1b acts causally upstream of or within sensory perception of smell [sequence alignment: PMID 14611657]
- Or8a1b has olfactory receptor activity [sequence alignment: PMID 14611657]
Other statements:
- Or8a1b (located in membrane) [sequence alignment: PMID 14611657]